Type: protein
Organism: Homo sapiens

Targets:
1. [this protein] is a component of [this protein] complex 1 (complex). PMID 30285846
2. [this protein] is a component of [this protein] complex 2 (complex). PMID 30285846

Regulator: HIRA
Identifier: P54198
Protein name: Protein HIRA